# TunR2 - Desulfovibrionales

Organism: Desulfovibrionales
Source: RegPrecise 3
Regulator type: Transcription factor
Regulation mode: activator
Genomes: Desulfovibrio vulgaris Hildenborough (2 genes); Desulfovibrio vulgaris str. Miyazaki F (2 genes); Desulfomicrobium baculatum DSM 4028 (1 genes); Desulfovibrio magneticus RS-1 (5 genes)
Most common sites: CTGACACGATACATGATATTTTCGTGCCTC, GAGGCACGAAAATATCATGTATCGTGTCAG, CAGGCATGAAAATAAAATAATCCGTGACAA, TTGACACGAAGATTATAAAAAACGTGTCAG, CTGACACGTTTTTTATAATCTTCGTGTCAA, TTGTCACGGATTATTTTATTTTCATGCCTG

Regulated gene orthologs, most conserved first:
- tunR2 (Putative transcriptional regulator of molybdate/tungsten homeostasis, TunR family): 2 of 4 genomes (DVU0771, DvMF_2813)
- mop (molybdenum-pterin binding protein): 1 of 4 genomes (DMR_17150)

Biological process: Molybdenum homeostasis; Metabolite transport
Regulator family: TunR
